An enzyme

## Reaction
- Random endohydrolysis of (1->3)-beta-D-glycosidic linkages in (1->3)-beta-D-xylans

The enzyme described above: endo-1,3-beta-xylanase
EC 3.2.1.32
Class: Hydrolases > Glycosylases > Glycosidases, i.e. enzymes that hydrolyse O- and S-glycosyl compounds
Systematic name: 3-beta-D-xylan xylanohydrolase
Also called: xylanase (ambiguous); endo-1,3-beta-xylosidase (misleading); 1,3-beta-xylanase; 1,3-xylanase; beta-1,3-xylanase; endo-beta-1,3-xylanase; 1,3-beta-D-xylan xylanohydrolase; xylan endo-1,3-beta-xylosidase

## Comment
- This enzyme is found mostly in marine bacteria, which break down the beta(1,3)-xylan found in the cell wall of some green and red algae. The enzyme produces mainly xylobiose, xylotriose and xylotetraose.

## Orthologs
- endo-1,3-beta-xylanase (txyA, K20845)

## History
- EC 3.2.1.32 created 1965, modified 2011

## References
- Chen WP et al. Purification and some properties of beta-1,3-xylanase from Aspergillus terreus A-07. Agric Biol Chem 50:1183-1194 (1986)
- Aoki T et al. Purification and characterization of an endo-beta-1,3-xylanase from Vibrio species. Nippon Suisan Gakkaishi 54:277-281 (1988)
- Araki T et al. Purification and characterization of beta-1,3-xylanase from a marine bacterium, Vibrio sp. XY-214. Biosci Biotechnol Biochem 63:2017-9 (1999) PMID:10635569
- Araki T et al. Purification and characterization of beta-1,3-xylanase from a marine bacterium, Alcaligenes sp. XY-234. J Gen Appl Microbiol 44:269-274 (1998) PMID:12501421
- Okazaki F et al. The first thermodynamic characterization of beta-1,3-xylanase from a marine bacterium. Protein J 24:413-21 (2005) PMID:16328734
